Organism: Chlorobium chlorochromatii (strain CaD3)

Member: Glutamyl-tRNA reductase, gene hemA (Cag_1516), UniProt Q3AQF4, EC 1.2.1.70
  (S)-4-amino-5-oxopentanoate + tRNA(Glu) + NADP(+) = L-glutamyl-tRNA(Glu) + NADPH + H(+) [RHEA:12344]
  Function: Catalyzes the NADPH-dependent reduction of glutamyl-tRNA(Glu) to glutamate 1-semialdehyde (GSA).
  Evidence for the pathway: by sequence model
Member: Porphobilinogen deaminase, gene hemC (Cag_1515), UniProt Q3AQF5, EC 2.5.1.61
  4 porphobilinogen + H2O = hydroxymethylbilane + 4 NH4(+) [RHEA:13185]
  Cofactors: dipyrromethane
  Function: Tetrapolymerization of the monopyrrole PBG into the hydroxymethylbilane pre-uroporphyrinogen in several discrete steps.
  Evidence for the pathway: by sequence model
Member: Glutamate-1-semialdehyde 2,1-aminomutase, gene hemL (Cag_1968), UniProt Q3AP59, EC 5.4.3.8
  (S)-4-amino-5-oxopentanoate = 5-aminolevulinate [RHEA:14265]
  Cofactors: pyridoxal 5'-phosphate
  Location: Cytoplasm
  Evidence for the pathway: by sequence model

Pathway: chlorophyll biosynthesis (porphyrin-containing compound metabolism) in Chlorobium chlorochromatii (strain CaD3).
